Relations of Homo sapiens SIRT4 in Comparative Toxicogenomics Database, through Pathway Commons
Gene-to-gene relations here were derived automatically, often by joining two papers through a shared chemical. They need not mean that one gene acts on the other.

SIRT4 changes the state of IL1B [PMID 24603126]; IL6 [PMID 24603126]; NFKBIA [PMID 24603126]; TNF [PMID 24603126].
SIRT4 controls expression of SELE [PMID 24603126]; VCAM1 [PMID 24603126].
SIRT4 has its expression controlled by INS [PMID 28628672].
SIRT4 is affected by 3-isobutyl-1-methyl-7H-xanthine [PMID 28628672]; 5-aza-2'-deoxycytidine [PMID 23300844]; CGP 52608 [PMID 28238834]; N(alpha)-methyl-L-tryptophan [PMID 31054353]; Niacin [PMID 22860104]; Nicotinic acid [PMID 22860104]; amiodarone [PMID 19774075]; bisphenol A [PMID 28628672, 31601247]; butanal [PMID 26079696]; cisplatin [PMID 23300844, 27392435]; copper(II) sulfate [PMID 19549813]; cyclosporin A [PMID 20106945]; dexamethasone [PMID 28628672]; ethyl methanesulfonate [PMID 23649840]; formaldehyde [PMID 23649840]; hydrogen peroxide [PMID 20044591, 24349266, 26422756]; indometacin [PMID 28628672]; methyl methanesulfonate [PMID 23649840, 26011545]; monooxygen [PMID 22860104]; paracetamol [PMID 25704631]; silicon dioxide [PMID 25895662]; trichostatin A [PMID 24935251]; valproic acid [PMID 24935251, 25979313, 29154799].
SIRT4 is in a complex with RORA.